MNXR204122: reaction in the MetaNetX namespace

Reaction: octadecanoyl-CoA (MNXM1104352) + LysoPA(18:0/0:0) (MNXM734213) = CoA (MNXM727276) + 3-(Phosphonooxy)-1,2-propanediyl dioctadecanoate (MNXM737489)
Mass and charge balanced.

The same reaction in each source database:
- VMH ACOAAGPAT180: Stearoyl-CoA (n-C18:0CoA) + 1-octadecanoyl-sn-glycerol 3-phosphate => Coenzyme A + 1,2-dioctadecanoyl-sn-glycerol 3-phosphate
